A compound

Properties:
  Formula: C7H15N2O8P
  Exact mass: 286.0566
  Mol weight: 286.18

Reactions:
  ATP + 5-Phosphoribosylamine + Glycine <=> ADP + Orthophosphate + this compound (R04144, EC 6.3.4.13)
  10-Formyltetrahydrofolate + this compound <=> Tetrahydrofolate + 5'-Phosphoribosyl-N-formylglycinamide (R04325, EC 2.1.2.2)
  this compound + 5,10-Methenyltetrahydrofolate + H2O <=> 5'-Phosphoribosyl-N-formylglycinamide + Tetrahydrofolate (R04326, EC 2.1.2.2)
  Formate + ATP + this compound <=> ADP + Orthophosphate + 5'-Phosphoribosyl-N-formylglycinamide (R06974, EC 6.3.1.21)

Pathways:
  Purine metabolism (map00230)
  Metabolic pathways (map01100)
  Biosynthesis of secondary metabolites (map01110)

Modules:
  De novo purine biosynthesis, PRPP + glutamine => IMP (M00048)

Classification:
  Glycosides > N-glycosides

This compound is 5'-Phosphoribosylglycinamide.
KEGG compound C03838
Also called: GAR; N1-(5-Phospho-D-ribosyl)glycinamide; Glycinamide ribonucleotide; N1-(5-Phospho-beta-D-ribosyl)glycinamide

Cross-references:
  CAS: 10074-18-7
  PubChem: 6578
  KNApSAcK: C00007395
  PDB-CCD: GAR[PDBj]
  NIKKAJI: J372.863C
